# GABA-A receptor, alpha1-beta3-gamma2
Organism: Rattus norvegicus
Complex Portal accession: CPX-410
Also called: GABA-A receptor alpha1-beta3-gamma2; Gamma-aminobutyric acid (GABA-A) receptor; GABRA1-GABRB3-GABRG2 receptor; GABA-A (a1-b3-g2) receptor
Assembly: Heteropentamer

Ligand-gated chloride channel which acts as the main driver of fast inhibitory neurotransmission in the nervous system. GABA (CHEBI:16865), the major inhibitory neurotransmitter in the vertebrate brain, mediates neuronal inhibition by binding to the GABA/benzodiazepine receptor and opening a chloride ion-selective pore. GABA-A receptors assemble in specific combinations of receptor subunits from a pool of nineteen in a cell-type specific manner, giving rise to receptors with distinct distributions and functions in both physiological and disease states. Their many allosteric sites, which bind compounds with anticonvulsant, anti-anxiety, analgesic, sedative and anaesthetic properties make GABA-A receptors attractive drug targets.

Properties: Receptor components comprise an extracellular domain (ECD) rich in beta-sheets, a transmembrane domain (TMD) consisting of four alpha helices, and two intracellular, unstructured loops; a short M1-2 and a longer M3-4 loop, connecting the alpha-helices. The ECDs harbor the sites for the natural agonist GABA and drugs, such as benzodiazepines, while the TMD hosts the binding site for allosteric modulators such as endogenous neurosteroids. The gamma2 subunit carries the benzodiazepine binding site.

Gene Ontology: GABA-A receptor activity (GO:0004890); extracellular ligand-gated ion channel activity (GO:0005230); chloride channel activity (GO:0005254); gamma-aminobutyric acid signaling pathway (GO:0007214); chloride transmembrane transport (GO:1902476); GABA-A receptor complex (GO:1902711); neurotransmitter receptor activity (GO:0030594); benzodiazepine receptor activity (GO:0008503); synaptic transmission, GABAergic (GO:0051932)

Components:
- Gabrg2 (Gamma-aminobutyric acid receptor subunit gamma-2, UniProt P18508), 1 copy
- Gabra1 (Gamma-aminobutyric acid receptor subunit alpha-1, UniProt P62813), 2 copies
- Gabrb3 (Gamma-aminobutyric acid receptor subunit beta-3, UniProt P63079), 2 copies

Ligands: Gamma-aminobutyric acid (CHEBI:16865)
Rhea reactions: RHEA:29823
Evidence: biological system reconstruction evidence based on orthology evidence used in manual assertion (ECO:0005544)
References: PMID 34417930, PMID 18790874